A drug

Properties:
Formula: C7H11NO4
Exact mass: 173.0688
Mol weight: 173.17

Efficacy:
Anti-inflammatory

The drug described above: Oxaceprol (INN)
KEGG drug D07215
Also called: Jonctum (TN)

Classification:
Anatomical Therapeutic Chemical (ATC) classification > D DERMATOLOGICALS > D11 OTHER DERMATOLOGICAL PREPARATIONS > D11A OTHER DERMATOLOGICAL PREPARATIONS > D11AX Other dermatologicals > D11AX09 Oxaceprol
Anatomical Therapeutic Chemical (ATC) classification > M MUSCULO-SKELETAL SYSTEM > M01 ANTIINFLAMMATORY AND ANTIRHEUMATIC PRODUCTS > M01A ANTIINFLAMMATORY AND ANTIRHEUMATIC PRODUCTS, NON-STEROIDS > M01AX Other antiinflammatory and antirheumatic agents, non-steroids > M01AX24 Oxaceprol

Comment:
Acetic acid derivative
ATC code: D11AX09 M01AX24

Cross-references:
CAS: 33996-33-7
PubChem: 51091553
ChEBI: 233149
LigandBox: D07215
NIKKAJI: J17.729F
